notch1a (ZFIN:ZDB-GENE-990415-173)
GO-CAM causal activity model. Organism: Danio rerio.

Annotated activities:
- notch1a acts causally upstream of or within peripheral nervous system neuron axonogenesis [genetic interaction: PMID 19084503]
- notch1a acts causally upstream of or within determination of left/right symmetry [mutant phenotype: PMID 17199043]
- notch1a acts causally upstream of or within somitogenesis [genetic interaction: PMID 15809039]
- notch1a acts causally upstream of or within hypochord development [mutant phenotype: PMID 16876779]
- notch1a acts causally upstream of or within hematopoietic progenitor cell differentiation [mutant phenotype: PMID 25230933]
- notch1a acts causally upstream of or within regulation of receptor-mediated endocytosis [genetic interaction: PMID 19056830]
- notch1a acts causally upstream of or within regulation of endodermal cell fate specification [mutant phenotype: PMID 15042699]
- notch1a acts causally upstream of or within Notch signaling pathway [genetic interaction: PMID 21654806]
- notch1a acts causally upstream of or within pancreas development [mutant phenotype: PMID 15963491]
- notch1a acts causally upstream of or within generation of neurons [mutant phenotype: PMID 17199043]
- notch1a acts causally upstream of or within spinal cord radial glial cell differentiation [mutant phenotype: PMID 18627107]
- notch1a acts causally upstream of or within anterior/posterior pattern specification [mutant phenotype: PMID 9007237]
- notch1a acts causally upstream of or within neural plate development [genetic interaction: PMID 17134690]
- notch1a acts causally upstream of or within negative regulation of neurogenesis [genetic interaction: PMID 20118921]
- notch1a acts causally upstream of or within ventral spinal cord interneuron differentiation [genetic interaction: PMID 24768892]
- notch1a acts causally upstream of or within habenula development [mutant phenotype: PMID 17199043]
- notch1a acts causally upstream of or within dorsal aorta development [mutant phenotype: PMID 25230933]
- notch1a acts causally upstream of or within positive regulation of mesodermal cell fate specification [mutant phenotype: PMID 15042699]
- notch1a acts causally upstream of or within exocrine pancreas development [mutant phenotype: PMID 15280211]
- notch1a acts causally upstream of or within somatic motor neuron differentiation [mutant phenotype: PMID 9007237]